Pathway figure: A proposed newer view on the free fatty acid (FFA) signaling in (a) pancreatic Beta-cells, on the basis of the findings in (b) the Beta-cell specific desnutrin knockout mouse
Paper: Intracellular free fatty acid upholds β-cell glucose competence: The role of peroxisome proliferator-activated receptor δ and mitochondrial metabolism. Masahiro Takei, et al. J Diabetes Investig. 2015 Mar;6(2):133-136. PMC4364846, Figure 1
Text mining of the figure suggests these Homo sapiens genes: PPARG, WDTC1, PPARD, PPARA, PNPLA2

Caption: A proposed newer view on the free fatty acid (FFA) signaling in (a) pancreatic β-cells, on the basis of the findings in (b) the β-cell specific desnutrin knockout mouse. The novel pathway shown by Tang et al. is shown in blue. Downward or upward arrows indicate increase or decrease, respectively, in the substrate or signaling. (b) Faintness in blue implies attenuated signaling. The scheme is focused on the topic of the work of Tang et al., and is not intended to cover all aspects of β-cell metabolism-secretion coupling. ADP, adenosine diphosphate; ATP, adenosine triphosphate; KATP channel, adenosine triphosphate-sensitive K+ channel; LC-CoA, long-chain acyl-CoA; PPARδ, peroxisome proliferator-activated receptor-δ; TAG, triacylglycerol; VDCC, voltage-dependent calcium channel.
